Host Interactions of HIV factors (SBML model, repository dongheechoi/2025_graph_data_analysis_pnu) (part 3 of 3)

Organism: Homo sapiens
Annotated as: Reactome R-HSA-162909

Like all viruses, HIV-1 must co-opt the host cell macromolecular transport and processing machinery. HIV-1 Vpr and Rev proteins play key roles in this co-optation. Efficient HIV-1 replication likewise requires evasion of APOBEC3G-mediated mutagenesis of reverse transcripts, a process mediated by the viral Vif protein.

9. Association of APOBEC3G with single-stranded region of forming HIV-1 minus strand: RTC with minus sssDNA:tRNA primer:RNA template [cytosol] + APOBEC3G [cytosol] => APOBEC3G:RTC with minus sssDNA:tRNA primer:RNA template [cytosol]
   Reactome R-HSA-180634, DOID:526, PMID 15098018
   In the target cell, HIV-1-associated APOBEC3G binds to the HIV-1 reverse transcript minus strand and catalyzes the deamination of cytidines in a specific dinucleotide context (e.g., dCC). In contrast, APOBEC3F and APOBEC3B display a preference for dTC.
10. Association of Vpr with ANT1: ADP/ATP translocase monomer (generic) [mitochondrial inner membrane] + VPR [mitochondrial intermembrane space] => ANT1:Vpr complex [mitochondrial inner membrane]
   Reactome R-HSA-180905, DOID:526, PMID 10620603
   Vpr interacts with the PTPC component ANT1. This interaction induces mitochondrial membrane permeabilization and release of cytochrome c and apoptotic factors.
11. Nef Binds and activates the Src-family tyrosine kinase Lck: myristoylated nef [cytosol] + LCK [cytosol] => Lck:Nef [cytosol]
   Reactome R-HSA-200954, DOID:526, PMID 7859737, PMID 10544125
   The Nef protein of the primate lentiviruses, including human immunodeficiency virus type 1 (HIV-1) and simian immunodeficiency virus (SIV), is a myristylated protein associated with increased viral replication and enhanced pathogenicity. Both the potentiation of T-lymphocyte activation and the enhanced serine-phosphorylation of HIV-1 capsid by Nef correlate with increased viral replication. The Nef proteins from HIV-1 and SIV bind to Lck. The SH3 and SH2 domains of Lck are sufficient for coprecipitation with non-tyrosine-phosphorylated Nef proteins. The conserved core region of HIV-1 Nef is essential for the interaction with Lck and is also important for enhanced HIV-1 replication in T-lymphocytes. The SIV and HIV-1 Nef proteins are differentially tyrosine-phosphorylated. The kinase-active
12. Ubiquitination of CD4 by Vpu:CD4:beta-TrCP:SKP1 complex: CD4:Vpu:beta-TrCP_1:Skp1 complex [endoplasmic reticulum membrane] + 3 Ub [cytosol] => multiubiquitinated CD4:Vpu:beta-TrCP_1:Skp1 complex [endoplasmic reticulum membrane]
   catalyst: CD4:Vpu:beta-TrCP_1:Skp1 complex [endoplasmic reticulum membrane]
   Reactome R-HSA-180597, GO:0004842, EC 6.3.2.19, DOID:526, PMID 9660940
   CD4 is ubiquitinated in the CD4:Vpu–h-ßTrCP:Skp1 complex.
13. Formation of CD4:Nef:AP-2 Complex:v-ATPase Complex: CD4:Nef Complex [plasma membrane] + AP-2 Complex [cytosol] + ATP6V1H [plasma membrane] => CD4:Nef:AP-2 Complex:v-ATPase Complex [plasma membrane]
   Reactome R-HSA-167537, DOID:526, PMID 2014052
   AP-2 is recruited to the newly formed Nef:CD4 complex
14. Nef Binds and activates the Src-family tyrosine kinase Fyn: myristoylated nef [cytosol] + FYN [cytosol] => Fyn:Nef Complex [cytosol]
   Reactome R-HSA-200908, DOID:526, PMID 7859737, PMID 9351809
   Nef has been shown to bind specifically to a subset of the Src family of kinases. Nef/Fyn interaction centers on a proline-rich motif (Pro-x-x-Pro), which is implicated in SH3 binding. This domain is partially disordered in the absence of the binding partner; when bound this motif fully adopts a left-handed polyproline type II helix conformation upon complex formation with the Fyn SH3 domain. Within this structure the arginine residue (Arg77) of Nef interacts with Asp 100 of the RT loop within the Fyn SH3 domain, and triggers a hydrogen-bond rearrangement which allows the loop to adapt to complement the Nef surface. The Arg96 residue of the Fyn SH3 domain is specifically accommodated in the same hydrophobic pocket of Nef. The Nef-Fyn complex forms in vivo and may have a crucial role in the
15. Degradation of CD8: Internalized CD8:Nef:Clathrin-Coated Pit Adapter Protein:v-ATPase [early endosome membrane] => myristoylated nef [cytosol] + ATP6V1H [cytosol] + AP-2 Complex [cytosol]
   Reactome R-HSA-182171, DOID:526, PMID 16103193
   Once the CD8alphabeta receptor has been internalized via endocytosis, the vesicles are targeted for lysosomal degradation.
16. Nef binds a ternary complex comprising DOCK2 guanine nucleotide exchange factor for small Rho-family GTPase Rac, its cofactor ELMO1, and Rac, and activates Rac through this interaction: myristoylated nef [cytosol] + ELMO1 [cytosol] + RAC1 [cytosol] + DOCK2 [cytosol] => DOCK2:ELMO1:RAC1:Nef Complex [cytosol]
   Reactome R-HSA-200952, DOID:526, PMID 14737186
   The infectious cycle of primate lentiviruses is intimately linked to interactions between cells of the immune system. Nef, a potent virulence factor, alters cellular environments to increase lentiviral replication in the host, functioning as an adaptor protein. Nef activates Rac in T cell lines and in primary T cells following infection with HIV-1 in the absence of antigenic stimuli. Nef activates Rac by binding the DOCK2-ELMO1 complex, and this interaction is linked to the abilities of Nef to inhibit chemotaxis and promote T cell activation. Nef targets a critical switch that regulates Rac GTPases downstream of chemokine- and antigen-initiated signaling pathways. This interaction enables Nef to influence multiple aspects of T cell function and thus provides an important mechanism by which
17. Translocation of Vpr to the mitochondria: VPR [cytosol] => VPR [mitochondrial intermembrane space]
   Reactome R-HSA-180855, DOID:526, PMID 10620603
   Vpr translocates to the mitochondria.
18. Internalization of the CD4:Nef:AP-2 Complex:v-ATPase Complex: CD4:Nef:AP-2 Complex:v-ATPase Complex [plasma membrane] => Internalized CD4:Nef:Clathrin-Coated Pit Adapter Protein:v-ATPase [early endosome membrane]
   Reactome R-HSA-167597, DOID:526, PMID 2014052
   The Nef:CD4:AP-2 complex is internalized
19. Internalization of Nef:CD28:Clathrin-Coated Pit Adapter Protein Complex: CD28:Nef:Clathrin-coated Pit Adapter Protein Complex [plasma membrane] => CD28:Nef:Clathrin-coated Pit Adapter Protein [cytosol]
   Reactome R-HSA-167637, DOID:526, PMID 11285224
   Once Nef has induced endocytosis of CD28, CD28 containing vesicles are targeted for lysosomal degradation.
20. Association of Ran-GTP with importin-beta: Rev:Importin-beta:B23 [nucleoplasm] + RAN:GTP [nucleoplasm] => Rev:importin-beta:B23:Ran-GTP complex [nucleoplasm]
   Reactome R-HSA-180728, DOID:526, PMID 9405152
   Inside the nucleus, Ran-GTP associates with importin-beta.
21. Vpu:CD4 associates with beta-TrCP: BTRC [cytosol] + CD4:Vpu complex [endoplasmic reticulum membrane] => CD4:Vpu:beta-TrCP_1 [endoplasmic reticulum membrane]
   Reactome R-HSA-180591, DOID:526, PMID 9660940
   Vpu links beta-TrCP to CD4 at the ER membrane through interactions with beta-TrCP and the cytoplasmic tail of CD4.
22. Multimerization of Rev: Rev-multimer [nucleoplasm] + Rev-bound HIV-1 mRNA [nucleoplasm] => Rev multimer-bound HIV-1 mRNA [nucleoplasm]
   Reactome R-HSA-165033, DOID:526, PMID 2015625
   In order for Rev to function, multiple molecules must bind sequentiallly to the RRE (Malim and Cullen 1991).
23. Association of multimerized Rev with beta-importin: Rev-multimer [cytosol] + KPNB1 [cytosol] => Importin beta-1:Rev multimer complex [cytosol]
   Reactome R-HSA-180709, DOID:526, PMID 9405152
   The association of Rev with importin-beta is mediated by the Rev nuclear localisation signal.
24. Proteosome-mediated degradation of APOBEC3G: multi-ubiquitinated APOBEC3G:Vif:Cul5:SCF complex [cytosol] => Vif:Cul5:SCF complex [cytosol] + 3 Ub [cytosol]
   catalyst: 26S proteasome [cytosol]
   Reactome R-HSA-180603, GO:0004175, DOID:526, PMID 14564014, PMID 14528300, PMID 15781449
   Following multi-ubiquitination by the Vif-Cul5-SCF complex, APOBEC3G is degraded by the 26S proteasome.
25. Formation of a Nef:ARF1:CD4 complex: myristoylated nef [cytosol] + CD4 [plasma membrane] + ARF1 [cytosol] => Arf1:Nef:endosomal CD4 [early endosome membrane]
   Reactome R-HSA-200879, DOID:526, PMID 15202998
   The HIV Nef protein downregulates CD4 through sequential connection with clathrin-coated pits and the COP1 coatomer, resulting in accelerated endocytosis and lysosomal targeting. The small GTPase ARF1 controls the Nef-induced, COP-mediated late-endosomal targeting of CD4. Nef binds ARF1 directly and can recruit the GTPase onto endosomal membranes, leading to the eventual degradation of CD4 (Faure et al. 2004).
26. Association of Tat with P-TEFb(Cyclin T1:Cdk9): P-TEFb(Cyclin T1:Cdk9) complex [nucleoplasm] + Tat (P04608) [nucleoplasm] => Tat:P-TEFb(Cyclin T1:Cdk9) complex [nucleoplasm]
   Reactome R-HSA-167234, DOID:526, PMID 7853496, PMID 9832504, PMID 9843510, PMID 9491887
   Tat associates with the Cyclin T1 subunit of P-TEFb (Cyclin T1:Cdk9) through a region of cysteine-rich and core sequences referred to as the ARM domain within Tat (Wei et al., 1998; see also Herrmann 1995). This interaction is believed to involve metal ions stabilized by cysteine residues in both proteins (Bieniasz et al., 1998; Garber et al., 1998).
27. Rev multimer-bound  HIV mRNA:CRM1 complex associates with Ran:GTP: Rev multimer-bound HIV-1 mRNA:CRM1 complex [nucleoplasm] + RAN:GTP [nucleoplasm] => Rev multimer-bound HIV-1 mRNA:Crm1:Ran:GTP [nucleoplasm]
   Reactome R-HSA-165034, DOID:526, PMID 9837918
   RanGTP binds to a preformed Rev-CRM1 complex.
28. Rev associates with B23: NPM1 [cytosol] + Importin beta-1:Rev multimer complex [cytosol] => Rev:Importin-beta:NPM1 [cytosol]
   Reactome R-HSA-180725, DOID:526, PMID 9092824, PMID 2017166
   B23 may function as a shuttle for the import of HIV Rev from the cytoplasm into the nucleus or nucleolus permitting additional rounds of export of viral RNAs.
29. Degradation of ubiquitinated CD4: multiubiquitinated CD4:Vpu:beta-TrCP_1:Skp1 complex [endoplasmic reticulum membrane] => Vpu:beta-TrCP1:Skp1 complex [endoplasmic reticulum membrane] + 3 Ub [cytosol]
   catalyst: 26S proteasome [cytosol]
   Reactome R-HSA-180573, GO:0004175, DOID:526, PMID 9660940
   Ubiquitinated CD4 is then subject to proteasome-mediated degradation.
30. Nef mediated disruption of CD4:Lck Complex: myristoylated nef [cytosol] + CD4:Lck Complex [plasma membrane] => CD4:Nef Complex [plasma membrane] + LCK [cytosol]
   Reactome R-HSA-167566, DOID:526, PMID 2014052
   Nef disrupts the CD4 Lck complex
31. Association of APOBEC3G with Gag: IN bound to sticky 3' ends of viral DNA in PIC [cytosol] + APOBEC3G [cytosol] => APOBEC3G:HIV-1PIC [cytosol]
   inhibitor: Vif:APOBEC3G complex [cytosol]
   Reactome R-HSA-180630, DOID:526, PMID 15479846, PMID 15464836
   APOBEC3G is incorporated into virus particles through its association with components of the viral RNA packaging machinery. It binds to the nucleocapsid portion of Gag (NC), a region of the polyprotein that associates with genomic RNA and functions in RNA encapsidation.
32. Formation of Nef:Cd28:Clathrin-coated Pit Adapter Protein complex: AP2M1 [plasma membrane] + Nef:CD28 Complex [plasma membrane] => CD28:Nef:Clathrin-coated Pit Adapter Protein Complex [plasma membrane]
   Reactome R-HSA-167633, DOID:526, PMID 11285224
   Nef induces accelerated endocytosis of CD28 via clathrin-coated pits.
33. Nef mediated activation of the T-cell receptor: myristoylated nef [cytosol] + CD247-1 [plasma membrane] + PAK2(1-524) [plasma membrane] + Lipid Raft [cytosol] => Nef:T cell Receptor zeta:Lipid Raft: Pak 2 Complex [plasma membrane]
   Reactome R-HSA-164943, GO:0050687, DOID:526, PMID 16188976, PMID 10618429, PMID 16282498, PMID 16979207, PMID 11160719, PMID 10607567
   Nef drives the formation of lipid raft complexes.
34. Interaction of Vpr with importin alpha: IN bound to sticky 3' ends of viral DNA in PIC [cytosol] + KPNA1 [cytosol] => Vpr:importin-alpha complex [cytosol]
   Reactome R-HSA-180627, DOID:526, PMID 15731250, PMID 9582382, PMID 9436978
   Vpr interacts with importin-alpha through alphaH1 and alphaH2. The interaction via alphaH1 is indispensable for the nuclear entry of Vpr (Kamata et al., 2005) .
35. Transport of MHC I:Nef:AP-1:PACS-1 Complex: Nef:class I MHC complex:Ap-1:PACS-1 Complex [Golgi membrane] => Nef:class I MHC complex:AP-1:PACS-1 Complex [early endosome membrane]
   Reactome R-HSA-182286, DOID:526, PMID 15569716
   The complex of Nef, major histocompatibility complex class I molecules, PACS-1 and AP-1 is transported from the trans-Golgi network to an endosome, where the MHC I complex will be degraded.
36. Formation of MHC I:Nef:AP-1:PACS-1 Complex: Nef:class I MHC complex [Golgi membrane] + PACS1 [cytosol] + AP-1 Complex [cytosol] => Nef:class I MHC complex:Ap-1:PACS-1 Complex [Golgi membrane]
   Reactome R-HSA-182279, DOID:526, PMID 15569716
   The complex formed by Nef and the major histocompatibility complex class I molecules creates binding sites for PACS-1 and the AP-1 complex.
37. Nef Binds and activates the Src-family tyrosine kinase Hck: myristoylated nef [cytosol] + HCK [cytosol] => Hck-1:Nef [cytosol]
   Reactome R-HSA-200858, DOID:526, PMID 9024665, PMID 7859737, PMID 8599760
   The protein Hck is a member of the Src family of non-receptor tyrosine kinases which is preferentially expressed in haematopoietic cells of the myeloid and B-lymphoid lineages. Src kinases are inhibited by tyrosine-phosphorylation at a carboxy-terminal site. The SH2 domains of these enzymes play an essential role in this regulation by binding to the tyrosine-phosphorylated tail. The SH2 domain of Hck regulates enzymatic activity indirectly; intramolecular interactions between the SH3 and catalytic domains appear to stabilize an inactive form of the kinase. The HIV-1 Nef protein, which is a high-affinity ligand for the Hck SH3 domain, binds to either the downregulated or activated form of Hck causing a large increase in Hck catalytic activity. The intact SH3-binding motif in Nef is crucial
38. Association of APOBEC3G:Vif with the Cul5-SCF complex: Cul5-SCF complex [cytosol] + Vif:APOBEC3G complex [cytosol] => APOBEC3G:Vif:Cul5:SCF complex [cytosol]
   Reactome R-HSA-180555, DOID:526, PMID 14564014, PMID 15574592, PMID 16530799
   The interaction between Vif and the E3 ubiquitin ligase complex (Cullin5, Elongin B and Elongin C, and Rbx1) takes place through direct binding of the SOCS box motif in the viral protein Vif to the host protein Elongin C. Moreover, a conserved HCCH motif in Vif allows binding to Cullin 5.
39. Disassembly of the Rev-importin beta-B23:Ran-GTP complex: Rev:importin-beta:B23:Ran-GTP complex [nucleoplasm] => NPM1 [nucleoplasm] + Rev-multimer [nucleoplasm] + Importin-beta:Ran GTP complex [nucleoplasm]
   Reactome R-HSA-180736, DOID:526, PMID 9405152
   The association of importin-beta with Ran-GTP causes the disassembly of the Rev-importin ß-B23 complex releasing the Rev in the nucleus.
40. Formation of Nef CD28 cytoplasmic tail complex: myristoylated nef [cytosol] + CD28 [plasma membrane] => Nef:CD28 Complex [plasma membrane]
   Reactome R-HSA-167630, DOID:526, PMID 11285224
   Down-regulation of CD28 receptors involves a dileucine-based motif in the second disordered loop of Nef, which connects Nef to adaptor protein (AP) complex, which is a part of cellular endocytosis machinery.
41. Rev multimer-bound HIV mRNA:Crm1:Ran:GTP complex associates with the NPC: Rev multimer-bound HIV-1 mRNA:Crm1:Ran:GTP [nucleoplasm] + Nuclear Pore Complex (NPC) [nuclear envelope] => Rev multimer-bound HIV-1 mRNA:Crm1:Ran:GTP:NPC [nuclear envelope]
   Reactome R-HSA-165043, DOID:526, PMID 20953181, PMID 9837918
   The Rev multimer-bound HIV-1 mRNA:Crm1:Ran:GTP complex associates with the NPC (Askjaer et al. 1998; Daugherty et al. 2010).
42. Translocation of Rev:importin-beta:B23 to the nucleus: nucleoporin-associated Rev:Importin-beta:B23 complex [nuclear envelope] => Rev:Importin-beta:B23 [nucleoplasm] + Nuclear Pore Complex (NPC) [nuclear envelope]
   Reactome R-HSA-180732, DOID:526, PMID 9092824, PMID 9405152
   Following the association of Rev with importin-beta, the Rev:B23:importin-beta complex is imported into the nucleus.
43. Translocation of nuclear RNA transport complex to cytoplasm: Rev multimer-bound HIV-1 mRNA:Crm1:Ran:GTP:NPC [nuclear envelope] => Nuclear Pore Complex (NPC) [nuclear envelope] + Rev multimer-bound HIV-1 mRNA:Crm1:Ran:GTP [cytosol]
   Reactome R-HSA-165047, DOID:526, PMID 7958838, PMID 11836381, PMID 9791012, PMID 9323133, PMID 9049309
   Crm1 is a nucleocytoplasmic transport factor that is believed to interact with nucleoporins facilitating docking of the RRE-Rev-CRM1-RanGTP complex to the nuclear pore and the translocation of the complex across the nuclear pore complex (see Cullen 1998) Crm1 has been found in complex with two such nucleoporins, CAN/Nup214 and Nup88 which have been shown to be components of the human nuclear pore complex (Fornerod et al., 1997).
44. Vpr binds nucleoporins: IN bound to sticky 3' ends of viral DNA in PIC [cytosol] + Nuclear Pore Complex (NPC) [nuclear envelope] => PIC anchored to the NPC [nuclear envelope]
   Reactome R-HSA-180622, DOID:526, PMID 12228227
   Vpr binds to nucleoporins.
45. Degradation of CD4: Internalized CD4:Nef:Clathrin-Coated Pit Adapter Protein:v-ATPase [early endosome membrane] => myristoylated nef [cytosol] + ATP6V1H [cytosol] + AP-2 Complex [cytosol]
   Reactome R-HSA-167601, DOID:526, PMID 2014052
   CD4 is degraded
46. Rev multimer-bound HIV mRNA associates with Crm1: Rev multimer-bound HIV-1 mRNA [nucleoplasm] + XPO1 [nucleoplasm] => Rev multimer-bound HIV-1 mRNA:CRM1 complex [nucleoplasm]
   Reactome R-HSA-180885, DOID:526, PMID 9837918
   CRM1 associates directly with Rev through the Rev nuclear export signal (NES) domain and acts as the nuclear export receptor for the Rev-RRE ribonucleoprotein complex.
47. Release of the HIV mRNA and Crm1 from Rev in the cytoplasm: RanBP1:Ran-GTP:CRM1:Rev-bound mRNA complex [cytosol] => REV (P04618) protein [cytosol] + RANBP1 [nuclear envelope] + XPO1 [cytosol] + RAN:GTP [cytosol] + Rev-multimer [cytosol] + HIV-1 unspliced RNA [cytosol]
   Reactome R-HSA-165028, DOID:526, PMID 25723178
   The association of RanBp1 with RanGTP:CRM1:Rev promotes disassembly of the complex and release of the Rev:RNA cargo (Mahboobi et al. 2015).
48. Rev:importin beta:B23 recruited to the nuclear pore: Nuclear Pore Complex (NPC) [nuclear envelope] + Rev:Importin-beta:NPM1 [cytosol] => nucleoporin-associated Rev:Importin-beta:B23 complex [nuclear envelope]
   Reactome R-HSA-180710, DOID:526, PMID 9092824, PMID 2017166, PMID 9405152
   The Rev-importin beta-B23 complex is recruited to the nuclear pore by an interaction between importin beta and nucleoporin.
49. Deamination of C residues during synthesis of HIV-1 reverse transcript minus-strand: APOBEC3G:RTC with minus sssDNA:tRNA primer:RNA template [cytosol] + H2O [cytosol] => NH3 [cytosol] + APOBEC3G:RTC with deaminated minus sssDNA:tRNA primer:RNA template [cytosol]
   catalyst: APOBEC3G [cytosol]
   Reactome R-HSA-180632, GO:0008829, EC 3.5.4.13, DOID:526, PMID 15098018, PMID 12808465, PMID 16537639
   During reverse transcription, APOBEC3G-mediated minus-strand deamination occurs within a CC dinucleotide context over the entire length of the HIV-1 genome (Yu et al., 2004). The polypurine tract is essential for plus strand synthesis and is located at the 3' end of the retroviral genome. HIV-1 encodes an additional central polypurine tract located in the middle of the genome which also serves as primer for plus strand synthesis.Deamination of the minus strand continues throughout its synthesis with the frequency of deamination events increasing from the 5' to 3' regions. A 400bp region downstream of the central polypurine tract seems to be protected from deamination (Wurtzer et al., 2006)
50. Conversion of Ran-GDP to Ran-GTP: Ran-GDP [nucleoplasm] + GTP [nucleoplasm] => GDP [nucleoplasm] + RAN:GTP [nucleoplasm]
   catalyst: RCC1 [nucleoplasm]
   Reactome R-HSA-180687, GO:0005085, PMID 7878053, PMID 1944575
   Free, nuclear RanGTP is required for export processes out of the nucleus. RCC1 catalyses the conversion of Ran-GDP to Ran-GTP in the nucleus.
51. Association of Vif with APOBEC3G: VIF (P69723) protein [cytosol] + APOBEC3G [cytosol] => Vif:APOBEC3G complex [cytosol]
   Reactome R-HSA-180602, DOID:526, PMID 14528301, PMID 16501124, PMID 14999100, PMID 14978281
   The HIV-1 Vif protein associates with the DNA editing enzyme APOBEC3G Marin et al) . The binding site has not yet been mapped but emerging evidence suggest that the N-terminal lregion of Vif is essential for APOBEC3G recognition (Tian et al) . Substitution of a single amino acid in the human APOBEC3G (Asp128Lys) abolishes binding and renders it resistant to HIV-1 Vif (Schrofelbauer et al; Bogerd et al.).
52. Internalization of the CD8:Nef:AP-2 Complex:v-ATPase Complex: CD8:Nef:AP-2 Complex:v-ATPase Complex [plasma membrane] => Internalized CD8:Nef:Clathrin-Coated Pit Adapter Protein:v-ATPase [early endosome membrane]
   Reactome R-HSA-182198, DOID:526, PMID 16103193
   The CD8alphabeta receptor is internalized via endocytosis.
53. Formation of the P-TEFb(Cyclin T1:Cdk9) complex: CDK9 [nucleoplasm] + CCNT1 [nucleoplasm] => P-TEFb(Cyclin T1:Cdk9) complex [nucleoplasm]
   Reactome R-HSA-167235, DOID:526, PMID 9356449, PMID 9491887
   Tat associates with the Cyclin T1 subunit of the cellular kinase complex TAK/P-TEFb and recruits this complex to the TAR sequence in the HIV-1 RNA (Wei et al. 1998). This association between TAT, TAR and TAK/P-TEFb is believed to bring the catalytic subunit of TAK/P-TEFb in close proximity to Pol II where it hyperphosphorylates the CTD of Pol II .
54. The Vpu:CD4:beta-TrCP complex recruits SKP1: SKP1 [cytosol] + CD4:Vpu:beta-TrCP_1 [endoplasmic reticulum membrane] => CD4:Vpu:beta-TrCP_1:Skp1 complex [endoplasmic reticulum membrane]
   Reactome R-HSA-180599, DOID:526, PMID 9660940
   The SKP1 component of the SCF complex is recruited to the Vpu:beta-TrCP:CD4 complex.